The Electrically Tunable Nano-Pore (ET-NP) Family (TC 1.D.229)
============================================================

Transporter Classification Database family. Class 1: Channels/Pores; subclass 1.D: Non-Ribosomally Synthesized Channels.

The Electrically Tunable Polypyrrole Nano-Pore (ETP-NP) Family Regulating ion transport behavior through pore size variation is important for membranes to meet the need for precise separation, but nanofiltration (NF) membranes with tunable pore size is desirable. A NF membrane with electrically tunable pores was fabricated by intercalating polypyrrole into reduced graphene oxide interlayers. As the potential switches from reduction to oxidation, the membrane pore size shrinks by 11%, resulting in a 16% increase in salt rejection. The membrane pore size expands/contracts at redox potentials due to the polypyrrole volume swelling/shrinking caused by the insertion/desertion of cations, respectively (Wu et al. 2023). In terms of the inserted cation, Na+ and K+ induce a larger pore-size stretching range for the membrane than Ca2+ due to greater binding energy and larger doping amount. Such an electrical response characteristic remained stable after multiple cycles and enabled application in ion selective separation; e.g., the Na+/Mg2+ separation factor in the reduced state is increased by 41% compared to that in the oxide state. This work provides electrically tunable nanochannels for high-precision separation applications such as valuable substance purification and resource recovery from wastewater (Wu et al. 2023).